[histone H4]-lysine(20) N-methyltransferase
Rhea reaction RHEA:60344

Enzyme classification: EC 2.1.1.361, [histone H4]-lysine(20) N-methyltransferase
Equation: L-lysyl(20)-[histone H4] + S-adenosyl-L-methionine = N(6)-methyl-L-lysyl(20)-[histone H4] + S-adenosyl-L-homocysteine + H(+)
Left side:
- L-lysyl(20)-[histone H4]: GENERIC:15554; reactive part L-lysine residue (CHEBI:29969, position 20)
- S-adenosyl-L-methionine [S-adenosyl-L-methionine zwitterion]: CHEBI:59789; formula C15H23N6O5S, charge 1; SMILES C[S+](CC[C@H]([NH3+])C(=O)[O-])C[C@H]1O[C@@H](n2cnc3c(N)ncnc32)[C@H](O)[C@@H]1O
Right side:
- N(6)-methyl-L-lysyl(20)-[histone H4]: GENERIC:15555; reactive part N(6)-methyl-L-lysine residue (CHEBI:61929, position 20)
- S-adenosyl-L-homocysteine [S-adenosyl-L-homocysteine zwitterion]: CHEBI:57856; formula C14H20N6O5S, charge 0; SMILES Nc1ncnc2c1ncn2[C@@H]1O[C@H](CSCC[C@H]([NH3+])C(=O)[O-])[C@@H](O)[C@H]1O
- H(+) [hydron]: CHEBI:15378; formula H, charge 1; SMILES [H+]
Reaction SMILES (left to right): *N[C@@H](CCCC[NH3+])C(*)=O.C[S+](CC[C@H]([NH3+])C(=O)[O-])C[C@H]1O[C@@H](N2C=NC3=C2N=CN=C3N)[C@H](O)[C@@H]1O>>*N[C@@H](CCCC[NH2+]C)C(*)=O.NC1=NC=NC2=C1N=CN2[C@@H]1O[C@H](CSCC[C@H]([NH3+])C(=O)[O-])[C@@H](O)[C@H]1O.[H+]
Status: approved, chemically balanced.
Gene Ontology function: GO:0140944 histone H4K20 monomethyltransferase activity
Cross-references: MetaCyc RXN-20603
Comment: RHEA:60344 part of RHEA:64456
Specific form of: L-lysyl-[histone] + S-adenosyl-L-methionine = N(6)-methyl-L-lysyl-[histone] + S-adenosyl-L-homocysteine + H(+) (RHEA:10024)

Enzymes curated in Swiss-Prot (32 proteins, 11 organisms):
- Artemia parthenogenetica (Brine shrimp): SETD4, SET domain-containing protein 4 (A0A140C435; experimental; PMID:28031330)
- Caenorhabditis elegans: set-1, Histone-lysine N-methyltransferase set-1 (Q22795; experimental; PMID:23028348)
- Drosophila melanogaster (Fruit fly): Set8, Histone-lysine N-methyltransferase Set8 (Q9VFK6; experimental; PMID:12121615); Hmt4-20, Histone-lysine N-methyltransferase Suv4-20 (Q9W5E0; curator inference; PMID:15145825)
- Homo sapiens (Human): KMT5B, Histone-lysine N-methyltransferase KMT5B (Q4FZB7; physiological direction left-to-right; experimental; PMID:24396869); KMT5C, Histone-lysine N-methyltransferase KMT5C (Q86Y97; experimental; PMID:24396869); KMT5A, N-lysine methyltransferase KMT5A (Q9NQR1; experimental; PMID:12086618, PMID:12121615, PMID:15964846, PMID:27338793); PRDM9, Histone-lysine N-methyltransferase PRDM9 (Q9NQV7; physiological direction left-to-right; by similarity); PRDM6, Putative histone-lysine N-methyltransferase PRDM6 (Q9NQX0; by similarity); SETD4, SET domain-containing protein 4 (Q9NVD3; experimental; PMID:31308046)
- Mus musculus (Mouse): Setd4, SET domain-containing protein 4 (P58467; by similarity); Kmt5a, N-lysine methyltransferase KMT5A (Q2YDW7; by similarity); Kmt5b, Histone-lysine N-methyltransferase KMT5B (Q3U8K7; physiological direction left-to-right; by similarity); Prdm6, Putative histone-lysine N-methyltransferase PRDM6 (Q3UZD5; curator inference; PMID:17662997); Kmt5c, Histone-lysine N-methyltransferase KMT5C (Q6Q783; by similarity); Prdm9, Histone-lysine N-methyltransferase PRDM9 (Q96EQ9; physiological direction left-to-right; experimental; PMID:24785241)
- Bos taurus (Bovine): PRDM6, Putative histone-lysine N-methyltransferase PRDM6 (A6QPM3; by similarity); KMT5B, Histone-lysine N-methyltransferase KMT5B (Q29RP8; physiological direction left-to-right; by similarity); KMT5A, N-lysine methyltransferase KMT5A (Q2YDJ8; by similarity)
- Danio rerio (Zebrafish) (Brachydanio rerio): kmt5aa, N-lysine methyltransferase KMT5A-A (Q071E0; by similarity); kmt5b, Histone-lysine N-methyltransferase KMT5B (Q5U3H2; physiological direction left-to-right; by similarity); prdm9, Histone-lysine N-methyltransferase PRDM9 (Q6P2A1; physiological direction left-to-right; by similarity)
- Drosophila pseudoobscura pseudoobscura (Fruit fly): Set8, Histone-lysine N-methyltransferase Set8 (Q297V5; by similarity)
- Rattus norvegicus (Rat): Kmt5b, Histone-lysine N-methyltransferase KMT5B (P0C2N5; physiological direction left-to-right; by similarity); Kmt5c, Histone-lysine N-methyltransferase KMT5C (P0C2N6; by similarity); Prdm9, Histone-lysine N-methyltransferase PRDM9 (P0C6Y7; physiological direction left-to-right; by similarity)
- Xenopus laevis (African clawed frog): kmt5c, Histone-lysine N-methyltransferase KMT5C (A0JMZ4; by similarity); kmt5a-a, N-lysine methyltransferase KMT5A-A (Q08AY6; by similarity); kmt5a-b, N-lysine methyltransferase KMT5A-B (Q498E6; by similarity); kmt5b-b, Histone-lysine N-methyltransferase KMT5B-B (Q5RJX8; physiological direction left-to-right; by similarity); kmt5b-a, Histone-lysine N-methyltransferase KMT5B-A (Q6GP17; physiological direction left-to-right; by similarity)
- Xenopus tropicalis (Western clawed frog) (Silurana tropicalis): kmt5a, N-lysine methyltransferase KMT5A (Q0V9E9; by similarity)

Literature: PMID:15550243, PMID:18166648, PMID:12086618, PMID:12121615, PMID:23345616, PMID:19223465
